CENPH: pathway-derived functional interactions
Reactome functional interaction network. Organism: Homo sapiens.

- CENPH is acted on by [catalysis, same complex, shared input] PLK1.
- CENPH is acted on by [catalysis] CCNB1, CCNB2, CDK1, ESPL1.
- CENPH is functionally linked, without direction, to [same complex, same reaction, shared input] CDC42, DIAPH2.
- CENPH is functionally linked, without direction, to [same complex, shared input] AHCTF1, AURKB, B9D2, BIRC5, BUB1, BUB1B, BUB3, CDC20, CDCA5, CDCA8, CENPA, CENPC, CENPE, CENPF, CENPI, CENPK, CENPL, CENPM, CENPN, CENPO, CENPP, CENPQ, CENPS, CENPT, CENPU, CKAP5, CLASP1, CLASP2, CLIP1, DSN1, DYNC1H1, DYNC1I1, DYNC1I2, DYNC1LI1, DYNC1LI2, DYNLL1, DYNLL2, EML4, ERCC6L, H4C1, HJURP, INCENP, ITGB3BP, KIF18A, KIF2A, KIF2B, KIF2C, KNL1, KNTC1, MAD1L1, MAD2L1, MAPRE1, MIS12, MIS18A, MIS18BP1, NDC80, NDE1, NDEL1, NPM1, NSL1, NUDC, NUF2, NUP107, NUP133, NUP160, NUP37, NUP43, NUP85, NUP98, OIP5, PAFAH1B1, PDS5A, PDS5B, PMF1, PPP1CC, RAD21, RANBP2, RANGAP1, RBBP4, RBBP7, RCC2, RPS27, RSF1, RUVBL1, SEC13, SEH1L, SGO1, SGO2, SKA1, SKA2, SMARCA5, SMC1A, SMC3, SPC24, SPC25, SPDL1, STAG1, STAG2, TAOK1, WAPL, XPO1, ZW10, ZWILCH, ZWINT.
- CENPH is functionally linked, without direction, to [same complex] CENPW, CENPX.